MNXR171658: reaction in the MetaNetX namespace

Reaction: H(+) + 7-chlorotetracycline + O2 + NADPH = NADP(+) + CO + (1S,10S,10aS)-3-(CONH2)-9-Cl-1-(Me2N)-3,3a,4,10-(HO)4-10-Me-2,5-dioxo-1H,10aH,11H,11aH-cyclopenta[b]anthracen-6-olate + H2O
Mass and charge balanced.
Compounds:
- H(+) (MNXM1; mnx:PROTON), H, charge 1, SMILES [H+]
- 7-chlorotetracycline (MNXM46525; chebi:133598), C22H22ClN2O8, charge -1, SMILES C[NH+](C)[C@@H]1C([O-])=C(C(N)=O)C(=O)[C@@]2(O)C(O)=C3C(=O)C4=C([O-])C=CC(Cl)=C4[C@@](C)(O)[C@H]3C[C@@H]12
- O2 (MNXM735438; chebi:15379), O2, charge 0, SMILES O=O
- NADPH (MNXM738702; chebi:57783), C21H26N7O17P3, charge -4, SMILES NC(=O)C1=CN([C@@H]2O[C@H](COP(=O)([O-])OP(=O)([O-])OC[C@H]3O[C@@H](N4C=NC5=C4N=CN=C5N)[C@H](OP(=O)([O-])[O-])[C@@H]3O)[C@@H](O)[C@H]2O)C=CC1
- NADP(+) (MNXM5; chebi:58349), C21H25N7O17P3, charge -3, SMILES NC(=O)C1=CC=C[N+]([C@@H]2O[C@H](COP(=O)([O-])OP(=O)([O-])OC[C@H]3O[C@@H](N4C=NC5=C4N=CN=C5N)[C@H](OP(=O)([O-])[O-])[C@@H]3O)[C@@H](O)[C@H]2O)=C1
- CO (MNXM726637; chebi:17245), CO, charge 0, SMILES [C-]#[O+]
- (1S,10S,10aS)-3-(CONH2)-9-Cl-1-(Me2N)-3,3a,4,10-(HO)4-10-Me-2,5-dioxo-1H,10aH,11H,11aH-cyclopenta[b]anthracen-6-olate (MNXM747756; chebi:144647), C21H22ClN2O8, charge -1, SMILES CN(C)[C@@H]1C(=O)C(O)(C(N)=O)C2(O)C(O)=C3C(=O)C4=C(C(Cl)=CC=C4[O-])[C@@](C)(O)[C@H]3CC12
- H2O (WATER; mnx:WATER), H2O, charge 0, SMILES [H]O[H]

The same reaction in each source database:
- Rhea 61456: 7-chlorotetracycline + NADPH + O2 + H(+) = (1S,10S,10aS)-3-(CONH2)-9-Cl-1-(Me2N)-3,3a,4,10-(HO)4-10-Me-2,5-dioxo-1H,10aH,11H,11aH-cyclopenta[b]anthracen-6-olate + CO + NADP(+) + H2O
